An enzyme class
Reactions measured:
- 2 Reduced glutathione + Lipid hydroperoxide <-> 2 H2O + Oxidized glutathione + Lipid
- 2 Reduced glutathione + (beta-(13-Hydroperoxy-cis-9, trans-11-octadecadienoyl)-gamma-palmitoyl)-L-alpha-phosphatidylcholine <-> Unknown + 2 H2O + Oxidized glutathione

EC 1.11.1.12, phospholipid-hydroperoxide glutathione peroxidase (SABIO-RK enzyme)
Other names: phospholipid hydroperoxide glutathione peroxidase; glutathione:lipid-hydroperoxide oxidoreductase; peroxidation-inhibiting protein; PHGPX; peroxidation-inhibiting protein: peroxidase, glutathione (phospholipid hydroperoxide-reducing); hydroperoxide glutathione peroxidase
Class: Oxidoreductases > Acting on a peroxide as acceptor (peroxidases) > Peroxidase